Organism: Homo sapiens

Regulation collected from pathway and interaction resources:
1. NOXA1 (NADPH oxidase activator 1) activates [this gene product] [BioGRID, InnateDB, SIGNOR, Wang; PMID 16329988, 20110267, 20943948]
2. PRKCB (Protein kinase C beta type) activates [this gene product] [SIGNOR; PMID 25228390]
3. SRC (Proto-oncogene tyrosine-protein kinase Src) acts on [this gene product] [NRF2ome; PMID 15774483]
4. Signalling regulators without a cited paper, each activates [this gene product]: EDN1, IL17A, NCF4, RAC1, SUCLA2, TNF, VCAM1 [Wang]
5. STAT3 (Signal transducer and activator of transcription 3) induces transcription of [this gene product] [ExTRI, NTNU.Curated, TRRUST, DoRothEA confidence D; PMID 19834108, 22120521]
6. CDX2 (Homeobox protein CDX-2) regulates transcription of [this gene product] [PAZAR; PMID 18005670]
7. FOSB+JUN complex induces transcription of [this gene product] [ExTRI, GEREDB, NTNU.Curated; PMID 18638447]
8. FOSB+JUNB complex induces transcription of [this gene product] [ExTRI, GEREDB, NTNU.Curated; PMID 18638447]
9. FOSB+JUND complex induces transcription of [this gene product] [ExTRI, GEREDB, NTNU.Curated; PMID 18638447]
10. FOSL1+JUN complex induces transcription of [this gene product] [ExTRI, GEREDB, NTNU.Curated; PMID 18638447]
11. FOSL1+JUNB complex induces transcription of [this gene product] [ExTRI, GEREDB, NTNU.Curated; PMID 18638447]
12. FOSL1+JUND complex induces transcription of [this gene product] [ExTRI, GEREDB, NTNU.Curated; PMID 18638447]
13. FOSL2+JUN complex induces transcription of [this gene product] [ExTRI, GEREDB, NTNU.Curated; PMID 18638447]
14. FOSL2+JUNB complex induces transcription of [this gene product] [ExTRI, GEREDB, NTNU.Curated; PMID 18638447]
15. FOSL2+JUND complex induces transcription of [this gene product] [ExTRI, GEREDB, NTNU.Curated; PMID 18638447]
16. FOS+JUN complex induces transcription of [this gene product] [ExTRI, GEREDB, NTNU.Curated; PMID 18638447]
17. FOS+JUNB complex induces transcription of [this gene product] [ExTRI, GEREDB, NTNU.Curated; PMID 18638447]
18. FOS+JUND complex induces transcription of [this gene product] [ExTRI, GEREDB, NTNU.Curated; PMID 18638447]
19. HIPK2 (Homeodomain-interacting protein kinase 2) represses transcription of [this gene product] [TRRUST; PMID 20171273]
20. JUN complex induces transcription of [this gene product] [ExTRI, GEREDB, NTNU.Curated; PMID 18638447]
21. JUN (Transcription factor Jun) induces transcription of [this gene product] [NTNU.Curated; PMID 18638447]
22. JUNB (Transcription factor JunB) induces transcription of [this gene product] [ExTRI, GEREDB, NTNU.Curated; PMID 18638447]
23. JUNB complex induces transcription of [this gene product] [ExTRI, GEREDB, NTNU.Curated; PMID 18638447]
24. JUNB+JUND complex induces transcription of [this gene product] [ExTRI, GEREDB, NTNU.Curated; PMID 18638447]
25. JUND complex induces transcription of [this gene product] [ExTRI, GEREDB, NTNU.Curated; PMID 18638447]
26. JUN+JUNB complex induces transcription of [this gene product] [ExTRI, GEREDB, NTNU.Curated; PMID 18638447]
27. JUN+JUND complex induces transcription of [this gene product] [ExTRI, GEREDB, NTNU.Curated; PMID 18638447]
28. STAT1 (Signal transducer and activator of transcription 1-alpha/beta) induces transcription of [this gene product] [TRRUST, DoRothEA confidence D; PMID 19834108]
29. STAT4 (Signal transducer and activator of transcription 4) induces transcription of [this gene product] [TRRUST, DoRothEA confidence D; PMID 19834108]
30. Phosphorylation at Thr430 by PRKCB [SIGNOR; PMID 25228390]
31. Binding partners, no direction known: CYBA [HPRD, Wang; PMID 15322091]

Intercellular roles and location: intracellular, ion channel, plasma membrane, receptor, transmembrane, transporter
NetPath pathways: Advanced glycation end-products (AGE/RAGE); Tumor necrosis factor (TNF) alpha

Target: NOX1
Identifier: Q9Y5S8
Protein name: NADPH oxidase 1